A lipid-related gene of Arabidopsis thaliana (LIPID MAPS Proteome Database).

EC Number: 4.2.3.15
Biophysicochemical Properties: Kinetic parameters: Vmax=1.7 pmol/sec/mg enzyme toward geranyl diphosphate {ECO:0000269 PubMed:12566586};
Catalytic Activity: Geranyl diphosphate = myrcene + diphosphate.
Cofactor: Name=Mg(2+); Xref=ChEBI:CHEBI:18420; Evidence={ECO:0000250}; Name=Mn(2+); Xref=ChEBI:CHEBI:29035; Evidence={ECO:0000250}; Note=Binds 3 Mg(2+) or Mn(2+) ions per subunit. {ECO:0000250};
Function: Involved in monoterpene (C10) biosynthesis. The major products are alpha- and beta-pinene, sabinene, beta-myrcene, (E)- beta-ocimene and limonene. {ECO:0000269 PubMed:12566586}.
Pathway: Secondary metabolite biosynthesis; terpenoid biosynthesis.
Similarity: Belongs to the terpene synthase family. Tpsb subfamily. {ECO:0000305}.
Subcellular Location: Plastid, chloroplast {ECO:0000305}.
Tissue Specificity: Expressed exclusively in mature flowers, but not in inmmature buds. {ECO:0000269 PubMed:12566586}.
KEGG pathways: Biosynthesis of secondary metabolites; Monoterpenoid biosynthesis
BioCyc pathways: farnesene biosynthesis
GO function: (4S)-limonene synthase activity (IDA); (E)-beta-ocimene synthase activity (IDA); (R)-limonene synthase activity (IDA); magnesium ion binding (IEA); myrcene synthase activity (IDA); pinene synthase activity (IDA); sabinene synthase activity (IDA); sesquiterpene synthase activity (IDA)
GO process: monoterpene biosynthetic process (IDA); athwayPterpenoid biosynthetic process (IEA)
GO component: chloroplast (IEA)
Domains: Isoprenoid synthase domain; Terpene synthase, N-terminal domain; Terpene synthase, metal-binding domain; Terpenoid cyclases/protein prenyltransferase alpha-alpha toroid

The entry described above is AT3G25810, beta-myrcene/(E)-beta-ocimene synthase 2 (Arabidopsis thaliana).